# (Gal)1 (GlcA)1 (GlcN)1 (Man)1 (Cer)1
KEGG glycan G07245

## Properties
* Mass: 661.6 (Cer)
* Composition: (Gal)1 (GlcA)1 (GlcN)1 (Man)1 (Cer)1

## Cross-references
* CCSD
* GlyTouCan: G45473YP
* JCGGDB: JCGG-STR002431
* LipidBank: GSG6004
